a fatty acylamide + H2O = a fatty acid + NH4(+)
Rhea reaction RHEA:63032

Left side:
- a fatty acylamide [primary fatty amide]: CHEBI:143129; formula CH2NOR, charge 0; SMILES *C(N)=O
- H2O [water]: CHEBI:15377; formula H2O, charge 0; SMILES O
Right side:
- a fatty acid [fatty acid anion]: CHEBI:28868; formula CO2R, charge -1; SMILES *C(=O)[O-]
- NH4(+) [ammonium]: CHEBI:28938; formula H4N, charge 1; SMILES [NH4+]
Reaction SMILES (left to right): *C(=O)N([H])[H].[H]O[H]>>*C(=O)[O-].[H][N+]([H])([H])[H]
Status: approved, chemically balanced.
General form of 16 reaction(s):
- (9Z)-octadecenamide + H2O = (9Z)-octadecenoate + NH4(+) (RHEA:26506)
- (9Z,12Z,15Z)-octadecatrienamide + H2O = (9Z,12Z,15Z)-octadecatrienoate + NH4(+) (RHEA:62976)
- (9Z)-hexadecenamide + H2O = (9Z)-hexadecenoate + NH4(+) (RHEA:62980)
- hexadecanamide + H2O = hexadecanoate + NH4(+) (RHEA:62984)
- dodecanamide + H2O = dodecanoate + NH4(+) (RHEA:62988)
- tetradecamide + H2O = tetradecanoate + NH4(+) (RHEA:62992)
- (8Z,11Z,14Z)-eicosatrienamide + H2O = (8Z,11Z,14Z)-eicosatrienoate + NH4(+) (RHEA:62996)
- (11Z,14Z,17Z)-eicosatrienamide + H2O = (11Z,14Z,17Z)-eicosatrienoate + NH4(+) (RHEA:63000)
- (11Z,14Z)-eicosadienamide + H2O = (11Z,14Z)-eicosadienoate + NH4(+) (RHEA:63004)
- (6Z)-octadecenamide + H2O = (6Z)-octadecenoate + NH4(+) (RHEA:63008)
- (5Z,8Z,11Z,14Z)-eicosatetraenamide + H2O = (5Z,8Z,11Z,14Z)-eicosatetraenoate + NH4(+) (RHEA:63016)
- (9Z,12Z)-octadecadienamide + H2O = (9Z,12Z)-octadecadienoate + NH4(+) (RHEA:63020)
- (13Z)-docosenamide + H2O = (13Z)-docosenoate + NH4(+) (RHEA:63024)
- (15Z)-tetracosenamide + H2O = (15Z)-tetracosenoate + NH4(+) (RHEA:63028)
- octadecanamide + H2O = octadecanoate + NH4(+) (RHEA:63036)
- (11Z)-eicosenamide + H2O = (11Z)-eicosenoate + NH4(+) (RHEA:63120)

Literature: PMID:11128635
